Prasterone (USAN/INN)
KEGG drug D08409
Also called: Biolaif (TN)

[Properties]
* Formula: C19H28O2
* Exact mass: 288.2089
* Mol weight: 288.42

[Efficacy]
* Accelerator (cervical ripening), Androgen receptor agonist

[Targets]
* NR3C4 (AR)
* NR3A (ESR)

[Pathways of the targets]
* Estrogen signaling pathway (hsa04915)

[Interactions]
* Drug interaction

[Class]
* Hormonal agent
* DG01590  Androgen receptor agonist
* DG01605  Anabolic steroid

[Classification]
* Anatomical Therapeutic Chemical (ATC) classification > A ALIMENTARY TRACT AND METABOLISM > A14 ANABOLIC AGENTS FOR SYSTEMIC USE > A14A ANABOLIC STEROIDS > A14AA Androstan derivatives > A14AA07 Prasterone
* Anatomical Therapeutic Chemical (ATC) classification > G GENITO URINARY SYSTEM AND SEX HORMONES > G03 SEX HORMONES AND MODULATORS OF THE GENITAL SYSTEM > G03X OTHER SEX HORMONES AND MODULATORS OF THE GENITAL SYSTEM > G03XX Other sex hormones and modulators of the genital system > G03XX01 Prasterone
* USP drug classification > Sexual Disorder Agents > Sexual Disorder Agents (Female) > Prasterone
* Drug groups > Hormonal agent > DG01590  Androgen receptor agonist > DG01605  Anabolic steroid > DG00141  Prasterone
* Target-based classification of drugs > Nuclear receptors > Estrogen like receptors > Estrogen receptor > NR3A (ESR)
* Target-based classification of drugs > Nuclear receptors > Estrogen like receptors > 3-Ketosteroid receptor > NR3C4 (AR)
* New drug approvals in Europe [br08329.html] > European public assessment reports (EPAR) authorised medicine

[Comment]
* Androstan derivative
* Same as: C01227
* ATC code: A14AA07 G03XX01
* Chemical structure group: DG00141
* Product (DG00141): D08409<US>

[Cross-references]
* CAS: 53-43-0
* PubChem: 96025095
* ChEBI: 28689
* PDB-CCD: AND[PDBj]
* LigandBox: D08409
* J-GLOBAL: J4.147E
